Phenobarbital sodium (JAN/USP/INN)
KEGG drug D00701
Also called: Luminal sodium (TN)

## Properties
* Formula: C12H11N2O3. Na
* Exact mass: 254.0667
* Mol weight: 254.22

## Efficacy
* Antianxiety, Anticonvulsant, Sedative-hypnotic

## Diseases
* Anxiety-tension states
* Hyperthyroidism
* Insomnia

## Pathways of the targets
* Neuroactive ligand-receptor interaction (hsa04080)
* GABAergic synapse (hsa04727)

## Interactions
* CYP induction: CYP3A; CYP1A2, CYP2B6, CYP2C9

## Class
* Neuropsychiatric agent
* DG01567  GABA-A receptor agonist
* DG03199  Antiepileptic agent
* DG01904  Barbiturate antiepileptic
* Metabolizing enzyme inducer
* DG01637  CYP1A2 inducer
* DG02891  CYP2B6 inducer
* DG02886  CYP2C9 inducer
* DG02853  CYP3A/CYP3A4 inducer

## Classification
* Anatomical Therapeutic Chemical (ATC) classification > N NERVOUS SYSTEM > N03 ANTIEPILEPTICS > N03A ANTIEPILEPTICS > N03AA Barbiturates and derivatives > N03AA02 Phenobarbital
* USP drug classification > Anticonvulsants > Gamma-aminobutyric Acid (GABA) Augmenting Agents > Barbituates > Phenobarbital
* Therapeutic category of drugs in Japan > 1  Agents affecting nervous system and sensory organs > 11  Agents affecting central nervous system > 112  Hypnotics and sedatives, anxiolytics > 1125  Barbiturates and thiobarbiturates
* Therapeutic category of drugs in Japan > 1  Agents affecting nervous system and sensory organs > 11  Agents affecting central nervous system > 113  Antiepileptics > 1139  Others
* Drug groups > Neuropsychiatric agent > DG01567  GABA-A receptor agonist > DG00845  Phenobarbital
* Drug groups > Neuropsychiatric agent > DG03199  Antiepileptic agent > DG01904  Barbiturate antiepileptic > DG00845  Phenobarbital
* Drug groups > Metabolizing enzyme inducer > DG01637  CYP1A2 inducer > DG00845  Phenobarbital
* Drug groups > Metabolizing enzyme inducer > DG02891  CYP2B6 inducer > DG00845  Phenobarbital
* Drug groups > Metabolizing enzyme inducer > DG02886  CYP2C9 inducer > DG00845  Phenobarbital
* Drug groups > Metabolizing enzyme inducer > DG02853  CYP3A/CYP3A4 inducer > DG00845  Phenobarbital
* Target-based classification of drugs > Ion channels > Ligand-gated ion channels > GABA (ionotropic) > GABR
* Drug metabolizing enzymes and transporters [br08309.html] > Drug metabolizing enzymes

## Comment
* Barbiturates
* Therapeutic category: 1125 1139
* ATC code: N03AA02
* Chemical structure group: DG00845
* Product (DG00845): D00506<JP> D00701<JP/US>

## Cross-references
* CAS: 57-30-7
* PubChem: 7847766
* ChEBI: 8070
* LigandBox: D00701
* J-GLOBAL: J246.884K
